Upregulated and downregulated genes in the cell cycle pathway after expansion in serum-free medium
Human mesenchymal stem cells possess different biological characteristics but do not change their therapeutic potential when cultured in serum free medium. Youwei Wang, et al. Stem Cell Res Ther. 2014;5(6):132. PMC4445567, F5

Upregulated and downregulated genes in the cell cycle pathway after expansion in serum-free medium. BUB1, BUB1B, CCNA2, CCNB1, CCNB2, CCNE2, Cdc20, Cdc23, Cdc25A, Cdc25C, Cdc45L, Cdc6, Cdc2, CDK2, CDKN2C, CHEK1, ESPL1, MAD2L1, MCM2, MCM7, MCM3, MCM4, MCM5, MCM7, ORC1L, PLK1, PTTG1, SKP2, SMAD3, TFDP1, TGFB1, TGFB2, WEE1, YWHAH and YWHAZ were downregulated after culture in serum-free medium (SFM). Only Cdc14 was upregulated during expansion in SFM. Red, genes that were upregulated; green, genes that were downregulated. MAPK, mitogen-activated protein kinase; MCM, Mini-Chromosome Maintenance.

Possible Homo sapiens genes, matched automatically to the figure's text: SMAD4, C2, BUB1, PCNA, CDK1, CDK2, MYT1, CDH1
